Organism: Arabidopsis thaliana
Source: AGRIS AtRegNet

Targets (5):
- C4H (AT2G30490), cinnamate-4-hydroxylase: direct, Taylor-Teeples et al. 2014, PMID 25533953
- IRX9 (AT2G37090), Nucleotide-diphospho-sugar transferases superfamily protein: direct, Taylor-Teeples et al. 2014, PMID 25533953
- CYP98A3 (AT2G40890), cytochrome P450, family 98, subfamily A, polypeptide 3: direct, PMID 25533953
- PAL4 (AT3G10340), phenylalanine ammonia-lyase 4: direct, PMID 25533953
- ATCAD4 (AT3G19450), GroES-like zinc-binding alcohol dehydrogenase family protein: direct, Taylor-Teeples et al. 2014, PMID 25533953

Regulon: CBF4 regulon
Regulator gene: AT5G51990, C-repeat-binding factor 4
